Q3YBA8
Organism: Homo sapiens
Identifier: Q3YBA8

Regulation collected from pathway and interaction resources:
Binding partners, no direction known: MDM4 [DOMINO, HINT, IntAct; PMID 16511560, 16511572]